Organism: Homo sapiens
Source: miRTarBase
Content: experimentally tested microRNA to target interactions; genes are those of the organism named

Repressed targets with strong evidence (2):
- LINC01089 (long independently transcribed non-coding RNA 1089): Luciferase reporter assay, Western blotting, qRT-PCR (site CAAUGGAAUUAAAUGGCCAA); PMID 33269007
- AHNAK (AHNAK nucleoprotein): Luciferase reporter assay, Western blotting, qRT-PCR (site AUUUCCAGCACUUUAAUGGCCAA); PMID 33269007

Weak evidence from CLASH, PMID 23622248 (4):
- DBNL (drebrin like)
- JPT1 (Jupiter microtubule associated homolog 1)
- PKM (pyruvate kinase M1/2)
- THAP4 (THAP domain containing 4)

Weak evidence from HITS-CLIP, PMID 19536157 (8):
C19orf47, WWC1, ACIN1, ZNF669, HIF1AN, COQ7, NQO2, KNSTRN

Weak evidence from HITS-CLIP, PMID 23313552 (25):
ABHD18, AKAP6, CACNG8, CACUL1, CCDC90B, CORO7, CRCP, CYP27C1, DIPK2B, FKBP14, FLYWCH2, IYD, KBTBD6, MAP4K2, NIP7, NUP98, PANK1, PCSK6, PDXK, PER2, RBM23, SUSD1, TNRC6B, TYRO3, ZNF70

Weak evidence from HITS-CLIP, PMID 23824327 (100):
CWF19L1, UQCRB, LRIG1, TSPYL1, CORO2A, KIAA0586, RAB3C, DENND6A, APOL2, TIRAP, RPS6, TRMT10C, PHF20, DENR, GATAD1, FAM153B, GMEB1, SGSM1, WDR91, IFNAR1, NPHP3, CXCR2, LZIC, LMOD3, ABRACL,
ZMIZ2, PARP2, YME1L1, RABGAP1L, FPR1, ATXN3, YIPF4, NUP62, ABL2, BLOC1S6, GINM1, PDLIM3, MAVS, HARBI1, CARNS1, CYCS, OSTF1, ZNF101, FGFR1OP2, SHE, TAFAZZIN, BCL2L15, ATP1A2, RSBN1L, KLB,
ZNF573, C6orf89, EMP2, SMCR8, SLC26A9, VN1R1, EMC3, FANCF, GPR156, RRP36, MIOX, KIF1B, TRIM65, VPS8, TOMM40, HAUS2, GAN, CCN6, LRPAP1, SGTB, TSPAN14, ZNF285, SPPL3, NEK8, EEF1E1,
CDKL1, EIF4E, MYADM, C22orf39, LIPG, PRR13, DDX19B, C1S, SYT2, GLTP, UTP6, XRCC2, RBBP4, RHOBTB3, TMEM192, HYCC2, NFKBID, POLR3A, PCBD2, GPKOW, PDF, BORCS7, CARHSP1, MYO6, TTPAL

Weak evidence from HITS-CLIP, PMID 24906430 (1):
PARP15

Weak evidence from HITS-CLIP, PMID 27418678 (3):
ATAD3C, RPL14, SSTR2

Weak evidence from HITS-CLIP, PMID 28735896 (1):
DLK1

Weak evidence from PAR-CLIP, PMID 20371350 (8):
SOX4, RPP14, TUBB2A, FIGNL1, SKI, U2AF2, RHOA, GOLGA7B

Weak evidence from PAR-CLIP, PMID 21572407 (12):
BTG2, BUB1, CNOT6L, CSNK1A1, EGLN1, HOXA10, MARCHF9, OPHN1, RAB32, RRN3, SHISA9, ZNF678

Weak evidence from PAR-CLIP, PMID 22012620 (9):
CEP57L1, FRK, ITFG2, NLN, PHF5A, PLK2, SULT1B1, TM4SF5, TXNIP

Weak evidence from PAR-CLIP, PMID 22100165 (1):
SIDT2

Weak evidence from PAR-CLIP, PMID 22291592 (3):
- GPRC5B (G protein-coupled receptor class C group 5 member B)
- PRDM15 (PR/SET domain 15)
- MAP1LC3B (microtubule associated protein 1 light chain 3 beta)

Weak evidence from PAR-CLIP, PMID 23446348 (41):
SPTLC2, MSRB1, DBT, TRMT10B, SLC38A7, THAP1, ZKSCAN4, SFTPB, ZNF665, HACD4, ATCAY, SLC4A1, CHAF1B, ABCA6, CD84, PTGR2, TMEM154, FBXL13, DNASE2, PRKN, GMPS, ZNF584, CD36, AGTPBP1, GLA,
DMXL1, TXNL1, DEGS1, OTUD6A, MANEAL, RBM4B, PEX26, TRMO, RAB42, RDH11, RYK, QSOX1, SREK1IP1, ALG1, RAP2C, CSNK1E

Weak evidence from PAR-CLIP, PMID 23592263 (6):
- RMI1 (RecQ mediated genome instability 1)
- CNBP (CCHC-type zinc finger nucleic acid binding protein)
- BCL9L (BCL9 like)
- SACK1G (scaffolding CK1 anchoring protein G)
- EPHA2 (EPH receptor A2)
- LAMC1 (laminin subunit gamma 1)

Weak evidence from PAR-CLIP, PMID 23708386 (1):
- RASL10B (RAS like family 10 member B)

Weak evidence from PAR-CLIP, PMID 24398324 (3):
- LYRM2 (LYR motif containing 2)
- RPS21 (ribosomal protein S21)
- ABI2 (abl interactor 2)

Weak evidence from PAR-CLIP, PMID 26701625 (4):
BAP1, GNB1L, SLC7A5, TOR2A

Weak evidence from PAR-CLIP, PMID 27292025 (3):
HMGN2, ISY1, LHPP

microRNA: hsa-miR-3187-3p
